Protein geranylgeranyltransferase type II complex
Organism: Saccharomyces cerevisiae S288C
Complex Portal accession: CPX-1636
Also called: Geranylgeranyl transferase type-2 complex; Geranylgeranyl transferase type II complex; GGTase-II complex; GGTaseII complex; PGGT complex; PGGTase-II complex; RAS proteins geranylgeranyltransferase complex; Type II protein geranyl-geranyltransferase complex; YPT1/SEC4 proteins geranylgeranyltransferase complex; Rab-protein geranylgeranyltransferase complex; BET2-BET4 complex; BET2-BET4 heterodimer; Type 2 protein geranyl-geranyltransferase complex; component B complex
Assembly: Heterodimer

Catalyzes the transfer of a 20-hydrocarbon geranyl-geranyl moiety from geranyl-geranyl pyrophosphate to a Rab protein having the C-terminal sequence -XXCC, -XCXC and -CCXX , where both cysteines may become modified. Requires both Zn2+ and Mg2+ for maximal activity. The Rab escort protein, MRS6, is the substrate-binding subunit (component A) of the complex which binds unprenylated Rab proteins and presents the substrate peptide to the catalytic component B. Component A is thought to be regenerated by transferring its prenylated Rab back to the donor membrane.

Properties: GGTase II is a multisubunit enzyme that consists of two separate components: a catalytic component (component B) and an accessory subunit (component A).

Gene Ontology: Rab-protein geranylgeranyltransferase complex (GO:0005968); Rab geranylgeranyltransferase activity (GO:0004663)

Components:
1. zinc(2+) (CHEBI:29105), 1 copy
2. BET2 (Geranylgeranyl transferase type-2 subunit beta, UniProt P20133), 1 copy
3. MRS6 (Rab proteins geranylgeranyltransferase component A, UniProt P32864)
4. BET4 (Geranylgeranyl transferase type-2 subunit alpha, UniProt Q00618), 1 copy

EC: 2.5.1.60
Rhea reactions: RHEA:21240
Evidence: biological system reconstruction evidence based on inference from background scientific knowledge used in manual assertion (ECO:0005547)
References: PMID 8756702